Organism: Homo sapiens
Source: CORUM
Cell line: human umbilical vein cell line EA.hy926
Purification: coimmunoprecipitation; western blot; Identification by mass spectrometry
Reference: PMID 28777577

Subunits (2):
- TUBB3 (tubulin beta 3 class III): Tubulin beta-3 chain
- ANG (angiogenin): Angiogenin

Complex: ANG-TUBB3 complex
Human angiogenin (hAng) is a member of the ribonuclease A superfamily and a potent inducer of neovascularization. The protein is also involved in many physiological processes, such as pregnancy, by promoting normal vascular development, as well as innate immunity by presenting antibacterial and antiviral activity. It was found to interact with the cytoplasmic class III beta-tubulin TUBB3, a marker of angiogenic perivascular cells. TUBB3 is one of the seven beta-tubulin isotypes which form alpha/beta-tubulin heterodimers with six alpha-tubulin isotypes during the assembly of microtubules. In the central nervous system, TUBB3 is an early neuron-specific cytoskeletal marker during development, and has been associated with neuronal differentiation and neurogenesis (PMID: 28777577, 21958528).
Functions: vasculogenesis; RNA nuclease activity; beta-tubulin binding
Disease: hAng has been associated with amyotrophic lateral sclerosis (ALS) and Parkinson’s disease, revealing that it plays a role in neural development (PMID: 28777577).
